Stk33 (MGI:MGI:2152419)
GO-CAM causal activity model. Organism: Mus musculus.

Annotated activities:
- Stk33 has protein binding; input Hpd; occurs in hepatocyte [physical interaction: PMID 31537781]